Type: complex
Organism: Homo sapiens

Curated causal relations that act on it:
- MLL1 complex (complex: KMT2A, MLL/SET subcomplex) is a component of [this complex].
  Evidence (PMID 22863532; Homo sapiens, satellite cell, muscle, skeletal muscle): Carm1 specifically methylates multiple arginines in the n-terminus of pax7. Methylated pax7 directly binds the c-terminal cleavage forms of the trithorax proteins mll1/2 resulting in the recruitment of the ash2l:mll1/2:wdr5:rbbp5 histone h3k4 methyltransferase complex to regulatory enhancers and the proximal promoter of myf5.
- PAX7 (Paired box protein Pax-7) is a component of [this complex].
  Evidence (PMID 22863532; Homo sapiens, satellite cell, muscle, skeletal muscle): Carm1 specifically methylates multiple arginines in the n-terminus of pax7. Methylated pax7 directly binds the c-terminal cleavage forms of the trithorax proteins mll1/2 resulting in the recruitment of the ash2l:mll1/2:wdr5:rbbp5 histone h3k4 methyltransferase complex to regulatory enhancers and the proximal promoter of myf5.

Regulated entity: PAX7/MLL1 complex
Identifier: SIGNOR-C90
Members: PAX7, MLL1 complex